Reaction: (6S)-5,6,7,8-tetrahydrofolate + L-methionine = L-homocysteine + (6S)-5-methyl-5,6,7,8-tetrahydrofolate
Mass and charge balanced.
Compounds:
- (6S)-5,6,7,8-tetrahydrofolate (MNXM1103936; chebi:57453), C19H21N7O6, charge -2, SMILES NC1=NC2=C(N[C@@H](CNC3=CC=C(C(=O)N[C@@H](CCC(=O)[O-])C(=O)[O-])C=C3)CN2)C(=O)N1
- L-methionine (MNXM738804; chebi:57844), C5H11NO2S, charge 0, SMILES CSCC[C@H]([NH3+])C(=O)[O-]
- L-homocysteine (MNXM123; chebi:58199), C4H9NO2S, charge 0, SMILES [NH3+][C@@H](CCS)C(=O)[O-]
- (6S)-5-methyl-5,6,7,8-tetrahydrofolate (MNXM1363963; chebi:18608), C20H23N7O6, charge -2, SMILES CN1C2=C(N=C(N)NC2=O)NC[C@@H]1CNC1=CC=C(C(=O)N[C@@H](CCC(=O)[O-])C(=O)[O-])C=C1

The same reaction in each source database:
- BiGG: H+ + L-Methionine + 5,6,7,8-Tetrahydrofolate = 5-Methyltetrahydrofolate + L-Homocysteine
- BiGG: L-Methionine + 5,6,7,8-Tetrahydrofolate = 5-Methyltetrahydrofolate + L-Homocysteine
- KEGG: 5-Methyltetrahydrofolate + L-Homocysteine <=> Tetrahydrofolate + L-Methionine
- Rhea: (6S)-5-methyl-5,6,7,8-tetrahydrofolate + L-homocysteine = (6S)-5,6,7,8-tetrahydrofolate + L-methionine
- SABIO-RK: L-Homocysteine + 5-Methyltetrahydrofolate = L-Methionine + 5,6,7,8-Tetrahydrofolate
- ModelSEED: Homocysteine + 5-Methyltetrahydrofolate = L-Methionine + Tetrahydrofolate
- ModelSEED: 5-Methyltetrahydrofolate + Homocysteine = L-Methionine + Tetrahydrofolate

Names: Methionine synthase; 5-Methyltetrahydrofolate:L-homocysteine S-methyltransferase; 5-methyltetrahydrofolate:L-homocysteine S-methyltransferase; 5-methionine synthase; 5-methyltetrahydrofolate--homocysteine S-methyltransferase; 5-methyltetrahydrofolate--homocysteine s-methyltransferase; 5-methyltetrahydrofolate-homocysteine S-methyltransferase; 5-methyltetrahydrofolate-homocysteine transmethylase; B12 N5-methyltetrahydrofolate homocysteine methyltransferase; MetH; N-methyltetrahydrofolate:L-homocysteine methyltransferase; N5-methyltetrahydrofolate methyltransferase; N5-methyltetrahydrofolate-homocysteine cobalamin methyltransferase; N5-methyltetrahydrofolic-homocysteine vitamin B12 transmethylase; R00946; cobalamin-dependent methionine synthase; methionine synthase; methionine synthase (cobalamin-dependent); methionine synthase reversible; methyltetrahydrofolate-homocysteine vitamin B12 methyltransferase; tetrahydrofolate methyltransferase; tetrahydropteroylglutamate methyltransferase; tetrahydropteroylglutamic methyltransferase; vitamin B12 methyltransferase; rxn387_p; Methionine Synthase; JM_Cre_350; R_METSm
EC numbers: 2.1.1.13 (methionine synthase)
Source identifiers: BiGG METS, BiGG METS_1, BiGG METSm, KEGG R00946, Rhea 11172, SABIO-RK 1260, ModelSEED rxn00693, ModelSEED rxn32052, ModelSEED rxn33979, ModelSEED rxn35345
MetaNetX MNXR145582
